Organism: Escherichia coli K-12 MG1655
EC: 2.3.1.8
General function: Involved in transferase activity, transferring acyl groups
Specific function: Specific function unknown

Metabolites:
Acetyl-CoA; Acetylphosphate; Coenzyme A; Phosphate

Gene Ontology:
Function: acetyltransferase activity; acyltransferase activity; catalytic activity; transferase activity; transferase activity, transferring acyl groups; transferase activity, transferring acyl groups other than amino-acyl groups
Process: metabolic process

References:
PMID 9278503, PMID 16738553, PMID 9205837

Protein: Ethanolamine utilization protein eutD (eutD, b2458, UniProt P77218)